MNXR121531: reaction in the MetaNetX namespace

Reaction: cytidine + 2 H(+) + sn-glycerol 3-phosphate + phosphate = CDP-glycerol + 2 H2O
Mass and charge balanced.

The same reaction in each source database:
- MetaCyc RXN-18241: (2R)-CDP-glycerol + 2 H2O => cytidine + phosphate + sn-glycerol 3-phosphate + 2 H+
- ModelSEED rxn42212: 2 H2O + CDPglycerol = Phosphate + 2 H+ + Glycerol-3-phosphate + Cytidine
